Target: protein disulfide isomerase family A member 3
Class: enzyme
Family: Isomerases
Genes: human PDIA3; mouse Pdia3; rat Pdia3

Ligands:
punicalagin (inhibitor, inhibition; pKi 6.5; human; PMID 29425676)
punicalagin (inhibitor, inhibition; pIC50 5.8; human; PMID 34829762)